Category: CCDC85
Organism: Homo sapiens
Source: UniProt family, family

Members (3):
1. CCDC85A, CCDC85B, CCDC85C